ORN transport in Streptomyces coelicolor A3(2)
Subsystem of Sco-GEM, a genome-scale metabolic model of Streptomyces coelicolor A3(2). It holds 1 reaction and 4 genes.
The model file names no subsystems; reactions are grouped by the subsystem or pathway that their identifiers have in BiGG, VMH, KEGG or MetaCyc, so a group may be only a fragment of its pathway.

- ATP [cytoplasm] + H2O [cytoplasm] + Ornithine [extracellular] → ADP [cytoplasm] + H+ [cytoplasm] + Ornithine [cytoplasm] + Phosphate [cytoplasm]. ornithine transport via ABC system (EC 3.6.3.21), encoded by SCE20.05 and SCE20.03 and SCE20.04 and SCE20.02. MetaNetX MNXR102222.

Genes: SCE20.05, SCE20.03, SCE20.04, SCE20.02